DUSP16: pathway-derived functional interactions
Reactome functional interaction network. Organism: Homo sapiens.

DUSP16 is functionally linked, without direction, to [same complex, shared input] MAPK11, MAPK14.